Pathway figure: Diagram illustrating how the Rb and p53 pathways are linked to form a complex tumor suppressor network
Paper: Deregulation of the Rb and p53 Pathways in Uveal Melanoma. Milam A. Brantley Jr., et al. Am J Pathol. 2000 Dec;157(6):1795-1801. PMC1885790, Figure 3
Automatic matches of the figure's words to Homo sapiens gene names (unchecked): MYC, CDK4, MDM2, BAX

Caption: Diagram illustrating how the Rb and p53 pathways are linked to form a complex tumor suppressor network. Rb regulates the cell cycle by arresting cells in G1 phase. Rb can be temporarily inactivated to allow cell division by phosphorylation of the protein. Pathological inactivation of the Rb pathway can result from direct mutation of the Rb gene, or from inappropriate phosphorylation of Rb because of disruption of upstream regulators. The ARF-MDM2 axis links the Rb and p53 pathways and can trigger apoptosis as a result of uncontrolled proliferation. Thus, most cancers acquire mutations in both pathways during malignant progression to evade cell cycle control and apoptosis. Proteins in red were analyzed in this study. See text for details.
